EC 3.4.21.B6: prostasin (BRENDA) (part 3 of 3)
Reaction: endoprotease activity. Trypsin-like enzymatic activity

Cloning:
- expressed in FT-293 cells; Homo sapiens [Chen 2010b]
- expressed in HEK-293 cells; Homo sapiens [Chen 2006b, Chen 2006c]
- expressed in HEK-293T cells; Mus musculus [Netzel-Arnett 2006]
- expressed in M-1 cells; Mus musculus [Verghese 2006]
- expressed in MDCK cells; Mus musculus [Bruns 2007]
- expressed in Mus musculus urinary bladder epithelium; Homo sapiens [Chen 2006a]
- expressed in the prostate carcinoma cell line PC-3; Homo sapiens [Chen 2007]
- expression in Sf9 cells; Homo sapiens [Shipway 2004]
- expression of the prostasin proenzyme in Escherichia coli as insoluble inclusion bodies, refolding and activating via proteolytic removal of the N-terminal propeptide; Homo sapiens [Rickert 2008]
- gene Prss8; Mus musculus [Peters 2014]
- into pCRT7/NT-TOPO and expressed in Escherichia coli BL21(DE3)pLysS, into pcDNA3.1/V5-His-TOPO and expressed in CHO cells and HEK-293 cells, overexpression in CF epithelial cells; Homo sapiens [Tong 2004]
- into vector pREP8, expression in the bladder of transgenic mice; Homo sapiens [Chen 2006a]
- subcloned into pGEM-T easy vector, subcloned into pGL3-basic vector and expressed in M-1 cells; Rattus norvegicus [Tuyen 2005]
- subcloned into the pREP8 plasmid, transfected into the HEK-293 cells; Mus musculus [Chen 2006a]

Purification:
- 1960fold; Homo sapiens [Chao 2004]
- by gel filtration; Homo sapiens [Shipway 2004]
- by sequential anion exchange and aprotinin affinity chromatography, by Ni-NTA His-bind chromatography; Homo sapiens [Tong 2004]
- DEAE Sepharose column chromatography, and hepatocyte growth factor activator inhibitor-1 mAb M19 immunoaffinity column chromatography; Homo sapiens [Chen 2010a]
- homogeneity; Homo sapiens [Yu 1994]
- standard method; Mus musculus, Homo sapiens [Chen 2006a, Chen 2004]

Application:
- coexpression with the epithelial sodium channel increases the amiloride-sensitive sodium current; Xenopus laevis [Chao 2004]
- proteolytic mechanism for prostasin to intercept cytokine signaling during bacterial lipopolysaccharide-induced bladder inflammation; Mus musculus [Chen 2006a]
- medicine (PRSS8 is expressed in ovarian cancer at levels more than 100fold greater than in normal or benign ovarian lesions. Overexpression is found in early stages of ovarian cancer and is maintained in higher stages and grades of ovarian cancer. The PRSS8 overexpression is specific for ovarian cancer and urinary bladder cancer among 18 human cancer types. The majority of ovarian cell lines overexpress PRSS8. Overexpression of prostasin is largely localized to tumor epithelium and is absent in neighboring stroma); Homo sapiens [Tamir 2016]
- medicine (blood-borne RT-PCR amplification of prostasin transcripts may provide an early diagnosis of disseminated disease in patients with organ-confined carcinoma); Homo sapiens [Chao 2004]
- medicine (is a major regulator of epithelial Na+ channel-mediated Na+ current, airway prostasin is a target for therapeutic inhibition to normalize ion current in cystic fibrosis airway); Homo sapiens [Tong 2004]
- medicine (promoter DNA methylation partly causes the prostasin down-regualtion in prostate cancer cell lines); Homo sapiens [Chen 2004]
- medicine (prostasin is a tumor marker in ovarian cancer); Homo sapiens [Costa 2009]
- medicine genetic variation of the prostasin gene may be implicated in the development of hypertension in youths; Homo sapiens [Zhu 2008]

Names used:
- CAP-1; Homo sapiens, Mus musculus [Chen 2006a, Verghese 2006, Chen 2006b, Miller 2013]
- CAP1; Mus musculus [List 2007, Peters 2014]
- CAP1/PRSS8; Homo sapiens [Tully 2008]
- channel activating protease 1; Mus musculus [List 2007]
- channel activating protease-1; Homo sapiens [Chen 2006b]
- channel-activating protease 1; Mus musculus, Homo sapiens [Verghese 2006, Spraggon 2009, Miller 2013, Peters 2014]
- channel-activating protease-1; Xenopus laevis [Chao 2004]
- prostasin; Homo sapiens [Chen 2001]
- prostasin/PRSS8; Homo sapiens [Chen 2006a]
- PRSS8; Homo sapiens, Mus musculus [Chen 2006b, List 2007, Chen 2009a, Chen 2010b, Peters 2014, Uchimura 2014]
- S01.159 (Merops ID); Homo sapiens [Yu 1994]

References:
[Yu 1994] Yu, J.X.; Chao, L.; Chao, J. Prostasin is a novel human serine proteinase from seminal fluid. Purification, tissue distribution, and localization in prostate gland (1994), J. Biol. Chem., 269, 18843-18848.
[Chen 2001] Chen, L.M.; Skinner, M.L.; Kauffman, S.W.; Chao, J.; Chao, L.; Thaler, C.D.; Chai, K.X. Prostasin is a glycosylphosphatidylinositol-anchored active serine protease (2001), J. Biol. Chem., 276, 21434-21442.
[Tong 2004] Tong, Z.; Illek, B.; Bhagwandin, V.J.; Verghese, G.M.; Caughey, G.H. Prostasin, a membrane-anchored serine peptidase, regulates sodium currents in JME/CF15 cells, a cystic fibrosis airway epithelial cell line (2004), Am. J. Physiol. Lung Cell Mol. Physiol., 287, L928-L935.
[Chen 2006a] Chen, L.M.; Wang, C.; Chen, M.; Marcello, M.R.; Chao, J.; Chao, L.; Chai, K.X. Prostasin attenuates inducible nitric oxide synthase expression in lipopolysaccharide-induced urinary bladder inflammation (2006), Am. J. Physiol. Renal Physiol., 291, F567-F577.
[Shipway 2004] Shipway, A.; Danahay, H.; Williams, J.A.; Tully, D.C.; Backes, B.J.; Harris, J.L. Biochemical characterization of prostasin, a channel activating protease (2004), Biochem. Biophys. Res. Commun., 324, 953-963.
[Chao 2004] Chao, J. Prostasin (2004), Handbook of Proteolytic Enzymes (Barrett, A. J. , Rawlings, N. D. , Woessner, J. F. , Eds. ) Academic Press, 2, 1708-1709.
[Tuyen 2005] Tuyen, d.o.G.; Kitamura, K.; Adachi, M.; Miyoshi, T.; Wakida, N.; Nagano, J.; Nonoguchi, H.; Tomita, K. Inhibition of prostasin expression by TGF-beta1 in renal epithelial cells (2005), Kidney Int., 67, 193-200.
[Chen 2004] Chen, L.M.; Zhang, X.; Chai, K.X. Regulation of prostasin expression and function in the prostate (2004), Prostate, 59, 1-12.
[Verghese 2006] Verghese, G.M.; Gutknecht, M.F.; Caughey, G.H. Prostasin regulates epithelial monolayer function: cell-specific Gpld1-mediated secretion and functional role for GPI anchor (2006), Am. J. Physiol., 291, C1258-C1270.
[Chen 2006b] Chen, M.; Chen, L.M.; Chai, K.X. Mechanisms of sterol regulatory element-binding protein-2 (SREBP-2) regulation of human prostasin gene expression (2006), Biochem. Biophys. Res. Commun., 346, 1245-1253.
[Chen 2007] Chen, M.; Fu, Y.; Lin, C.; Chen, L.; Chai, K.X. Prostasin induces protease-dependent and independent molecular changes in the human prostate carcinoma cell line PC-3 (2007), Biochim. Biophys. Acta, 1773, 1133-1140.
[Netzel-Arnett 2006] Netzel-Arnett, S.; Currie, B.M.; Szabo, R.; Lin, C.Y.; Chen, L.M.; Chai, K.X.; Antalis, T.M.; Bugge, T.H.; List, K. Evidence for a matriptase-prostasin proteolytic cascade regulating terminal epidermal differentiation (2006), J. Biol. Chem., 281, 32941-32945.
[Bruns 2007] Bruns, J.B.; Carattino, M.D.; Sheng, S.; Maarouf, A.B.; Weisz, O.A.; Pilewski, J.M.; Hughey, R.P.; Kleyman, T.R. Epithelial Na+ channels are fully activated by furin- and prostasin-dependent release of an inhibitory peptide from the gamma-subunit (2007), J. Biol. Chem., 282, 6153-6160.
[List 2007] List, K.; Hobson, J.P.; Molinolo, A.; Bugge, T.H. Co-localization of the channel activating protease prostasin/(CAP1/PRSS8) with its candidate activator, matriptase (2007), J. Cell. Physiol., 213, 237-245.
[Chen 2006c] Chen, M.; Chen, L.; Chai, K.X. Androgen regulation of prostasin gene expression is mediated by sterol-regulatory element-binding proteins and SLUG (2006), Prostate, 66, 911-920.
[Zhu 2008] Zhu, H.; Guo, D.; Li, K.; Yan, W.; Tan, Y.; Wang, X.; Treiber, F.A.; Chao, J.; Snieder, H.; Dong, Y. Prostasin: a possible candidate gene for human hypertension (2008), Am. J. Hypertens., 21, 1028-1033.
[Tully 2008] Tully, D.C.; Vidal, A.; Chatterjee, A.K.; Williams, J.A.; Roberts, M.J.; Petrassi, H.M.; Spraggon, G.; Bursulaya, B.; Pacoma, R.; Shipway, A.; Schumacher, A.M.; Danahay, H.; Harris, J.L. Discovery of inhibitors of the channel-activating protease prostasin (CAP1/PRSS8) utilizing structure-based design (2008), Bioorg. Med. Chem. Lett., 18, 5895-5899.
[Rickert 2008] Rickert, K.W.; Kelley, P.; Byrne, N.J.; Diehl, R.E.; Hall, D.L.; Montalvo, A.M.; Reid, J.C.; Shipman, J.M.; Thomas, B.W.; Munshi, S.K.; Darke, P.L.; Su, H.P. Structure of human prostasin, a target for the regulation of hypertension (2008), J. Biol. Chem., 283, 34864-34872.
[Spraggon 2009] Spraggon, G.; Hornsby, M.; Shipway, A.; Tully, D.C.; Bursulaya, B.; Danahay, H.; Harris, J.L.; Lesley, S.A. Active site conformational changes of prostasin provide a new mechanism of protease regulation by divalent cations (2009), Protein Sci., 18, 1081-1094.
[Chen 2009a] Chen, L.; Verity, N.; Chai, K. Loss of prostasin (PRSS8) in human bladder transitional cell carcinoma cell lines is associated with epithelial-mesenchymal transition (EMT) (2009), BMC Cancer, 9, 377.
[Costa 2009] Costa, F.P.; Batista, E.L.; Zelmanowicz, A.; Svedman, C.; Devenz, G.; Alves, S.; Silva, A.S.; Garicochea, B. Prostasin, a potential tumor marker in ovarian cancer--a pilot study (2009), Clinics (Sao Paulo), 64, 641-644.
[Chen 2010a] Chen, Y.W.; Wang, J.K.; Chou, F.P.; Chen, C.Y.; Rorke, E.A.; Chen, L.M.; Chai, K.X.; Eckert, R.L.; Johnson, M.D.; Lin, C.Y. Regulation of the matriptase-prostasin cell surface proteolytic cascade by hepatocyte growth factor activator inhibitor-1 (HAI-1) during epidermal differentiation (2010), J. Biol. Chem., 285, 31755-31762.
[Chen 2010b] Chen, M.; Chen, L.M.; Lin, C.Y.; Chai, K.X. Hepsin activates prostasin and cleaves the extracellular domain of the epidermal growth factor receptor (2010), Mol. Cell. Biochem., 337, 259-266.
[Miller 2013] Miller, G.S.; List, K. The matriptase-prostasin proteolytic cascade in epithelial development and pathology (2013), Cell Tissue Res., 351, 245-253.
[Peters 2014] Peters, D.E.; Szabo, R.; Friis, S.; Shylo, N.A.; Uzzun Sales, K.; Holmbeck, K.; Bugge, T.H. The membrane-anchored serine protease prostasin (CAP1/PRSS8) supports epidermal development and postnatal homeostasis independent of its enzymatic activity (2014), J. Biol. Chem., 289, 14740-14749.
[Uchimura 2014] Uchimura, K.; Hayata, M.; Mizumoto, T.; Miyasato, Y.; Kakizoe, Y.; Morinaga, J.; Onoue, T.; Yamazoe, R.; Ueda, M.; Adachi, M.; Miyoshi, T.; Shiraishi, N.; Ogawa, W.; Fukuda, K.; Kondo, T.; Matsumura, T.; Araki, E.; Tomita, K.; Kitamura, K. The serine protease prostasin regulates hepatic insulin sensitivity by modulating TLR4 signalling (2014), Nat. Commun., 5, 3428.
[Tamir 2016] Tamir, A.; Gangadharan, A.; Balwani, S.; Tanaka, T.; Patel, U.; Hassan, A.; Benke, S.; Agas, A.; DAgostino, J.; Shin, D.; Yoon, S.; Goy, A.; Pecora, A.; Suh, K. The serine protease prostasin (PRSS8) is a potential biomarker for early detection of ovarian cancer (2016), J. Ovarian Res., 9, 20 .